Pathway figure: Current study
Paper: Macrophage-derived legumain ameliorates excessive mechanical stress-induced ferroptosis of nucleus pulposus cells and intervertebral disc degeneration via integrin αvβ3–Hippo signaling. Peiyang Wang, et al. Cell Mol Biol Lett. 2026;31(NA). PMC13134172, F13
Candidate Homo sapiens genes, from OCR of the figure and alias matching: STAT3, LGMN, SRC, RHOA, LATS2, LATS1, YAP1, TFRC, ACSL4, ADA

Caption: Schematic diagram of the current study. Mechanical stress mediates STAT3 nuclear translocation to promote LGMN transcription in macrophages. LGMN activates the Hippo pathway by binding to integrin αvβ3, thereby inhibiting mechanically mechanical stress-induced NPCs ferroptosis
